Network: Mutation-caused aberrant Htt to REST-mediated transcriptional repression
KEGG network element N00980, Homo sapiens
Type: Variant

[Definition]
HTT* // REST == (SIN3A+RCOR1+(HDAC1,HDAC2)) =| BDNF

[Steps]
1) HTT* has lost its interaction with REST.
2) REST forms a complex with (SIN3A+RCOR1+(HDAC1,HDAC2)) (SIN3A+RCOR1+(HDAC1, HDAC2)).
3) (SIN3A+RCOR1+(HDAC1,HDAC2)) represses expression of BDNF.

[Variants]
  3064v1 (HTT*)  HTT mutation

[Genes]
  HTT; huntingtin (GeneID 3064)
  REST; RE1 silencing transcription factor (GeneID 5978)
  SIN3A; SIN3 transcription regulator family member A (GeneID 25942)
  RCOR1; REST corepressor 1 (GeneID 23186)
  HDAC1; histone deacetylase 1 (GeneID 3065)
  HDAC2; histone deacetylase 2 (GeneID 3066)
  BDNF; brain derived neurotrophic factor (GeneID 627)

[Network maps]
  Huntington disease (nt06461)

[Pathways]
  Huntington disease (hsa05016)

[Diseases]
  Huntington disease (H00059)

[References]
  Landles C and Bates GP. Huntingtin and the molecular pathogenesis of Huntington's disease. Fourth in molecular medicine review series. EMBO Rep 5:958-63 (2004) doi:10.1038/sj.embor.7400250
  Cattaneo E et al. Normal huntingtin function: an alternative approach to Huntington's disease. Nat Rev Neurosci 6:919-30 (2005) doi:10.1038/nrn1806
  Moumne L et al. Multiple Aspects of Gene Dysregulation in Huntington's Disease. Front Neurol 4:127 (2013) doi:10.3389/fneur.2013.00127
